MNXR111725: S-adenosyl-L-methionine:(2E,6E)-farnesoate O-methyltransferase

Reaction: S-adenosyl-L-homocysteine + methyl (2E,6E)-farnesoate = S-adenosyl-L-methionine + (2E,6E)-farnesoate
Mass and charge balanced.
Compounds:
- S-adenosyl-L-homocysteine (MNXM1102167; chebi:57856), C14H20N6O5S, charge 0, SMILES NC1=NC=NC2=C1N=CN2[C@@H]1O[C@H](CSCC[C@H]([NH3+])C(=O)[O-])[C@@H](O)[C@H]1O
- methyl (2E,6E)-farnesoate (MNXM5369; chebi:80535), C16H26O2, charge 0, SMILES COC(=O)/C=C(\C)CC/C=C(\C)CCC=C(C)C
- S-adenosyl-L-methionine (MNXM1363767; chebi:59789), C15H23N6O5S, charge 1, SMILES C[S+](CC[C@H]([NH3+])C(=O)[O-])C[C@H]1O[C@@H](N2C=NC3=C2N=CN=C3N)[C@H](O)[C@@H]1O
- (2E,6E)-farnesoate (MNXM735429; chebi:83276), C15H23O2, charge -1, SMILES CC(C)=CCC/C(C)=C/CC/C(C)=C/C(=O)[O-]
EC numbers: 2.1.1.-; 2.1.1.325 (juvenile hormone-III synthase)

The same reaction in each source database:
- KEGG R08147 (S-adenosyl-L-methionine:(2E,6E)-farnesoate O-methyltransferase): Farnesoic acid + S-Adenosyl-L-methionine <=> Methyl farnesoate + S-Adenosyl-L-homocysteine
- MetaCyc RXN-11587: S-adenosyl-L-methionine + (2E,6E)-farnesoate => methyl (2E,6E)-farnesoate + S-adenosyl-L-homocysteine
- Rhea 43700: (2E,6E)-farnesoate + S-adenosyl-L-methionine = methyl (2E,6E)-farnesoate + S-adenosyl-L-homocysteine
- ModelSEED rxn21970 (RXN-11587.c): S-Adenosyl-L-methionine + Farnesoic acid = S-Adenosyl-homocysteine + Methyl farnesoate
